Possible Homo sapiens genes, matched automatically to the figure's text: IL1RAPL1, IL1B, MECP2, MTOR, MIA, REST

Caption: Schematic representation summarizing the functional effects of the three regulatory pathways controlled by IL-1β. (A) IL-1β affects dendritic complexity through IL1RAPL1-dependent mechanisms. This pathway activates JNK and PTPδ intracellular proteins (). (B) IL-1β regulates dendritic spine morphology by upregulating the transcription factor MeCP2 in an mTOR-dependent manner (). (C) IL-1β leads to an excitatory/inhibitory unbalance by delaying the developmentally regulated switch of GABA signaling. This pathway involves the interplay between the two transcription factors REST and MeCP2, which in turn regulates the transcriptional level of KCC2 ().
Paper: The Communication Between the Immune and Nervous Systems: The Role of IL-1β in Synaptopathies. Davide Pozzi, et al. Front Mol Neurosci. 2018;11:111. PMC5895746, F2
Pathway figure: Schematic representation summarizing the functional effects of the three regulatory pathways controlled by IL-1B
